Caption: Overview of the sphingolipid metabolic pathway. Ceramide (cer) is central to sphingolipid metabolism and can be generated via de novo biosynthesis, through the degradation of complex sphingolipids, or by the recycling of sphingosine. Degradation of ceramide leads to the formation of sphingosine and sphingosine-1-phosphate (S1P). Abbreviations: serine palmitoyltransferase (SPT), ceramide (cer), ceramide kinase (CK), sphingomyelin (SM), sphingomyelinase (SMase), sphingomyelin synthase (SM synthase), sphingosine kinase (SK), sphingosine-1-phosphate (S1P).
Paper: The Interplay Between Bioactive Sphingolipids and Steroid Hormones. Natasha C. Lucki, et al. Steroids. ;75(6):390-399. PMC2854287, F2
Pathway figure: Overview of the sphingolipid metabolic pathway
